SynGO synapse annotation of Insyn1
Organism: Mus musculus
Type: Gene Ontology causal activity model
Rationale: Figure 1: InSyn1 localization to the iPSD is DGC dependent. InSyn1-HA localization after αDG (alpha-dystroglycan) or gephyrin CRISPR depletion. Neurons were depleted of αDG or gephyrin, followed by AAV:InSyn1-HA transduction 3 days before fixation. Figure 2: The N-terminus of InSyn1 is essential for its localization and interaction with DGC (dystroglycan complex) components. Figure 5: Altered distribution of GABAAR clustering in InSyn1 KO neurons. Authors conclude that "InSyn1 has a subunit-specific effect on GABAARs distribution in hippocampal neurons". Experimental description: M&M: "InSyn1 KO mice were generated by CRISPR/Cas9 gene-editing method at the Duke Transgenic Core Facility" "Primary neuronal cultures from mouse hippocampus were prepared as described previously"
Gene products: Insyn1

Annotated activities:
1. activity of Insyn1 [PMID 31829939]
   part of: postsynaptic specialization organization [PMID 31829939]